Schematic representation of structure, biosynthetic processing, and life cycle of 3 surfactant system components associated with interstitial lung disease in humans by the alveolar type 2 cell
Lost after translation: insights from pulmonary surfactant for understanding the role of alveolar epithelial dysfunction and cellular quality control in fibrotic lung disease. Surafel Mulugeta, et al. Am J Physiol Lung Cell Mol Physiol. 2015 Sep 15;309(6):L507-L525. PMC4572416, F1

Schematic representation of structure, biosynthetic processing, and life cycle of 3 surfactant system components associated with interstitial lung disease in humans by the alveolar type 2 cell. Biosynthesis: along with phospholipids, surfactant protein (SP)-B, and SP-D, AT2 cells synthesize SP-C, SP-A, and ABCA3. SP-C: the human SFTPC gene is transcribed and translated to a 197-amino acid (21-kDa) proprotein (proSP-C21). ProSP-C21 is translocated to the endoplasmic reticulum (ER), is sorted in the Golgi, and enters the regulated secretory pathway where it is processed by 4 endoproteolytic cleavages of NH2 and COOH propeptide domains as it transits through small or sorting vesicles (SV), multivesicular bodies (MVB), and composite bodies (CB) to lamellar bodies (LB), the site of the final cleavage. Inset, left: topological representation of the bitopic proSP-C showing its type II orientation. The 4 domains of proSP-C include NH2-terminal targeting domain harboring lysine 6 ubiquitination site (yellow oval) and Nedd4-2 binding “PY” targeting motif (black rectangle); mature domain (depicted in blue) containing juxtamembrane palmitoylation sites (pink bars) and valine-rich α-helical transmembrane hydrophobic region; linker domain, site for the common I73T mutant variant (yellow pentagon); BRICHOS domain with the exon4 deletion region (depicted in gray), and L188Q mutation (yellow triangle). Conserved cysteine residues (C121 and C189) form the primary disulfide-bond (gray bar). ABCA3: initially routed to post-Golgi sorting vesicles, ABCA3 is trafficked via the MVB/CB network to LBs and plasma membrane. ABCA3 undergoes a posttranslational proteolytic cleavage within the proximal NH2-terminal region at distal post-Golgi compartments. Inset, bottom right: predicted topological structure of the ABCA3 transporter. ABCA3 comprises 12 putative membrane-spanning helices where the NH2- and COOH-terminal domains and the 2 ABC binding cassettes (ABC1 and ABC2) face the cytosol. The NH2 targeting signal for Golgi exit (yellow region) and the 2 glycosylation sites within the first luminal loop (orange) are shown. ECD, extracellular domain. SP-A: the human SFTPA gene gives rise to multiple mRNA transcripts that assemble into an 18-mer native structure made up from 6 SP-A trimers. The assembled form of SP-A is secreted by both regulated and constitutive pathways. Posttranslational modifications of SP-A include signal peptide cleavage prior to entering the ER, hydroxylation of proline residues, and N-linked glycosylation. Inset, top right: structural representation of a native SP-A. The primary structure of SP-A protein consists of 4 domains: a short amino-terminal domain, a collagenous domain, a neck domain, and a carbohydrate recognition domain (CRD). Six of the SP-A trimers composed of 2 SP-A1 molecules (depicted in green) and 1 SP-A2 molecule (depicted in black) give rise to the mature SP-A 18-mer. A proline residue in the collagenous domain of SP-A primary structure provides a flexible kink that causes the trimers to bend outward in different directions, giving the native SP-A 18-mer a “flower bouquet” appearance. Secretion: surfactant phospholipid, processed SP-C, SP-B, and SP-A contained in the LB are released by regulated exocytosis; ABCA3 remains in the LB membrane and is recycled. A portion of SP-A and SP-D is secreted constitutively. Reuptake/degradation/recycling: SP-A, SP-C, together with other surfactant proteins and lipids, are taken up by AT2 cells via endocytosis and are either targeted to the lysosomes for degradation or recycled back to LBs via endosomes and MVBs.
